Alphaxalone
KEGG compound C13803
Also called: Alfaxalone

Properties:
  Formula: C21H32O3
  Exact mass: 332.2351
  Mol weight: 332.48

Cross-references:
  CAS: 23930-19-0
  PubChem: 854048
  PDB-CCD: EY4[PDBj]
  NIKKAJI: J3.157G
